geranylgeranyl-diphosphate diphosphohydrolase [(13E)-labda-7,13-dien-15-ol-forming]
KEGG reaction R09874

Equation:
Geranylgeranyl diphosphate + H2O <=> (13E)-Labda-7,13-dien-15-ol + Diphosphate

Compounds:
- H2O (C00001, H2O)
- Diphosphate (C00013, H4P2O7)
- Geranylgeranyl diphosphate (C00353, C20H36O7P2)
- (13E)-Labda-7,13-dien-15-ol (C20158, C20H34O)

Substrate-product pairs:
- Geranylgeranyl diphosphate / (13E)-Labda-7,13-dien-15-ol (RC02590)

Pathways:
- Diterpenoid biosynthesis (map00904)
- Biosynthesis of secondary metabolites (map01110)

Enzymes:
- (13E)-labda-7,13-dien-15-ol synthase (EC 3.1.7.10)

Orthologs:
- (13E)-labda-7,13-dien-15-ol synthase (K16086)

Cross-references:
- RHEA: 32078
